LINC02026 (Homo sapiens): relations recorded in Comparative Toxicogenomics Database

LINC02026 is affected by Aflatoxin B2 alpha [PMID 30157460]; aflatoxin B1 [PMID 30157460]; benzo[a]pyrene [PMID 30157460]; bisphenol A [PMID 31601247].